MNXR183309: (+)-larreatricin:oxygen 3'-hydroxylase

Reaction: AH2 + O2 + (+)-larreatricin = A + (+)-3'-Hydroxylarreatricin + H2O
Not balanced or not checked.
Compounds:
- AH2 (MNXM1102421; seedM:cpd11610)
- O2 (MNXM735438; chebi:15379), O2, charge 0, SMILES O=O
- (+)-larreatricin (MNXM97135; chebi:67153), C18H20O3, charge 0, SMILES C[C@@H]1[C@H](C)[C@H](C2=CC=C(O)C=C2)O[C@H]1C1=CC=C(O)C=C1
- A (MNXM35; chebi:13193), H4*, charge 0, SMILES [H][*]([H])([H])[H]
- (+)-3'-Hydroxylarreatricin (MNXM741702; keggC:C20431), C18H20O4, charge 0, SMILES C[C@@H]1[C@H](C)[C@H](C2=CC(O)=C(O)C=C2)O[C@H]1C1=CC=C(O)C=C1
- H2O (WATER; mnx:WATER), H2O, charge 0, SMILES [H]O[H]
EC numbers: 1.14.99.47 ((+)-larreatricin hydroxylase)

The same reaction in each source database:
- ModelSEED rxn40070 ((+)-larreatricin:oxygen 3'-hydroxylase): O2 + AH2 + (+)-Larreatricin = H2O + A + (+)-3'-Hydroxylarreatricin
